PDIA3: innate immunity interactions
Curated in InnateDB. Organism: Homo sapiens.

SUZ12 physically associates with PDIA3 (physical association). anti bait coimmunoprecipitation, epithelial cell, prostate gland, PMID 24457600
TAP1 physically associates with PDIA3 (physical association). coimmunoprecipitation, epithelial cell, cervical cancer cell line, PMID 17055437